# TldD protein
KEGG ortholog K03568
Symbol: tldD

Functional classification
KEGG Orthology (KO) > Brite Hierarchies > Protein families: metabolism > Peptidases and inhibitors
Peptidases and inhibitors > Peptidases of unknown catalytic type > Family U62

Genes in model organisms
Escherichia coli K-12 MG1655: tldD
Mycobacterium tuberculosis H37Rv: Rv2315c
Pseudomonas aeruginosa PAO1: PA4474
Synechocystis sp. PCC 6803: slr1322

Cross-references
COG: COG0312

References
Allali N et al. The highly conserved TldD and TldE proteins of Escherichia coli are involved in microcin B17 processing and in CcdA degradation. J Bacteriol 184:3224-31 (2002) doi:10.1128/JB.184.12.3224-3231.2002
